# SCF E3 ubiquitin ligase complex, FBXL4 variant
Organism: Homo sapiens
Complex Portal accession: CPX-2512
Also called: CRL1-FBXL4 complex; SCF-FBXL4 complex
Assembly: Heterotetramer

E3 ubiquitin ligase which catalyzes the transfer of ubiquitin from an E2 enzyme to a substrate bound to a substrate receptor by promoting the formation of an isopeptide bond between the Ub carboxy-terminus and specific lysine side chains on the substrate. SCF-FBXL4 acts to restrain basal mitophagy, the mitochondrial quality control mechanism that removes dysfunctional or excessive mitochondria by autophagy.

Properties: The cullin protein (CUL1) acts as an assembly factor that provides a scaffold for assembly of a RING box-domain protein (RBX1), the adaptor protein (SKP1) and a substrate receptor. CUL1 consists of an N-terminal helical region that adopts a long stalk-like structure and binds the SKP1-F box protein, and a C-terminal globular domain that binds RBX1. CUL1 binds the SKP1-F box protein complex through the N-terminal portion of its first cullin repeat interacting with both SKP1 and the F-box motif

Gene Ontology: SCF ubiquitin ligase complex (GO:0019005); SCF-dependent proteasomal ubiquitin-dependent protein catabolic process (GO:0031146); ubiquitin binding (GO:0043130); ubiquitin protein ligase activity (GO:0061630); regulation of mitophagy (GO:1901524)

Components:
1. RBX1 (E3 ubiquitin-protein ligase RBX1, UniProt P62877), 1 copy
2. SKP1 (S-phase kinase-associated protein 1, UniProt P63208), 1 copy
3. CUL1 (Cullin-1, UniProt Q13616), 1 copy
4. FBXL4 (F-box/LRR-repeat protein 4, UniProt Q9UKA2), 1 copy

Disease: Any mitochondrial DNA depletion syndrome in which the cause of the disease is a mutation in the FBXL4 gene.
EC: 2.3.2.27
PDB structures: 1LDJ
Evidence: biological system reconstruction evidence based on paralogy evidence used in manual assertion (ECO:0005546)
References: PMID 11961546, PMID 15520277, PMID 33234069, PMID 34445249, PMID 36896912